Ephx2 (Bifunctional epoxide hydrolase 2, P80299), Rattus norvegicus

Lipid metabolism enzyme curated in SwissLipids (SLP:000001643). Curated reactions: 2.

1. 1 H2O + 1 8-hydroxy-(11S,12S)-epoxy-(5Z,9E,14Z)-eicosatrienoate => 1 Trioxilin A3 (RHEA:50897)
2. 1 H2O + 1 (11S,12S)-hepoxilin B3 (8S) => 1 Trioxilin B3 (RHEA:50901)